A KEGG ortholog group

## Reactions catalysed
Toluene + Oxygen + NADH + H+ <=> o-Cresol + NAD+ + H2O (R03560)
o-Cresol + Oxygen + NADH + H+ <=> 2,3-Dihydroxytoluene + NAD+ + H2O (R03608)
Benzene + Oxygen + NADH + H+ <=> Phenol + NAD+ + H2O (R10042)
Phenol + Oxygen + NADH + H+ <=> Catechol + NAD+ + H2O (R10043)

## Pathways
Chlorocyclohexane and chlorobenzene degradation (map00361)
Benzoate degradation (map00362)
Toluene degradation (map00623)
Metabolic pathways (map01100)
Microbial metabolism in diverse environments (map01120)
Degradation of aromatic compounds (map01220)

## Modules
Benzene degradation, benzene => catechol (M00548)

This ortholog is phenol/toluene 2-monooxygenase (NADH) P0/A0.
KEGG ortholog K16249
Symbol: dmpK, poxA, tomA0

## References
Nordlund I et al. Complete nucleotide sequence and polypeptide analysis of multicomponent phenol hydroxylase from Pseudomonas sp. strain CF600. J Bacteriol 172:6826-33 (1990) PMID:2254258
Canada KA et al. Directed evolution of toluene ortho-monooxygenase for enhanced 1-naphthol synthesis and chlorinated ethene degradation. J Bacteriol 184:344-9 (2002) doi:10.1128/jb.184.2.344-349.2002
